Reaction: CO2 + (S)-allantoin = (S)-2-oxo-4-hydroxy-4-carboxy-5-ureidoimidazoline + H(+)
Mass and charge balanced.

The same reaction in each source database:
- KEGG: 5-Hydroxy-2-oxo-4-ureido-2,5-dihydro-1H-imidazole-5-carboxylate <=> (S)-Allantoin + CO2
- MetaCyc: H+ + (S)-2-oxo-4-hydroxy-4-carboxy-5-ureidoimidazoline => (S)-(+)-allantoin + CO2
- Rhea: 5-hydroxy-2-oxo-4-ureido-2,5-dihydro-1H-imidazole-5-carboxylate + H(+) = (S)-allantoin + CO2
- ModelSEED: H+ + 5-Hydroxy-2-oxo-4-ureido-2,5-dihydro-1H-imidazole-5-carboxylate = CO2 + (S)(+)-Allantoin

Names: 5-hydroxy-2-oxo-4-ureido-2,5-dihydro-1H-imidazole-5-carboxylate carboxy-lyase [(S)-allantoin-forming]; RXN-6201.x; 2-oxo-4-hydroxy-4-carboxy-5-ureidoimidazoline decarboxylase
EC numbers: 4.1.1.97 (2-oxo-4-hydroxy-4-carboxy-5-ureidoimidazoline decarboxylase)
Source identifiers: KEGG R06604, MetaCyc RXN-6201, Rhea 26301, ModelSEED rxn24134
MetaNetX MNXR110386
